LDB19 (SGD:S000005849)
GO-CAM causal activity model. Organism: Saccharomyces cerevisiae S288C.

Annotated activities:
- LDB19 acts in ubiquitin-dependent endocytosis [physical interaction: PMID 18976803]
- LDB19 acts in ubiquitin-dependent endocytosis (part of cellular response to amino acid stimulus; input LYP1) [mutant phenotype: PMID 18976803]
- LDB19 acts in ubiquitin-dependent endocytosis (part of cellular response to stress; input CAN1) [mutant phenotype: PMID 18976803]
- LDB19 acts in positive regulation of receptor internalization (input STE2) [mutant phenotype: PMID 24820415]
- LDB19 acts in ubiquitin-dependent endocytosis (part of cellular response to amino acid stimulus; input MUP1) [mutant phenotype: PMID 18976803, PMID 32744498]
- LDB19 has ubiquitin protein ligase binding; input RSP5 [direct assay, physical interaction: PMID 18976803, PMID 24820415]
Other statements:
- LDB19 (located in Golgi apparatus) [direct assay: PMID 22118465]
- LDB19 (located in Golgi trans cisterna) [direct assay: PMID 18976803]
- LDB19 (located in cytoplasm) [direct assay: PMID 18976803]
- LDB19 (located in cytosol) [direct assay: PMID 22118465]
- LDB19 (located in plasma membrane) [direct assay: PMID 18976803]